Reaction: Biocytin + 2 Peptide <=> Holo-[carboxylase] + 2 H2O
KEGG reaction R04869

Equation:
Biocytin + 2 Peptide <=> Holo-[carboxylase] + 2 H2O

Compounds:
* H2O (C00001, H2O)
* Peptide (C00012, C2H4NO2R(C2H2NOR)n)
* Biocytin (C05552, C16H28N4O4S)
* Holo-[carboxylase] (C06250, C17H27N5O4SR2)

Substrate-product pairs:
* Biocytin / Holo-[carboxylase] (RC01227)

Pathways:
* Biotin metabolism (map00780)
* Metabolic pathways (map01100)

Enzymes:
* (EC 3.4.-.-)
